MNXR166343: lysolecithin acylmutase

Reaction: a 1-acyl-sn-glycero-3-phosphocholine (MNXM1108002) = a 2-acyl-sn-glycero-3-phosphocholine (MNXM1108087)
Not balanced or not checked.
EC numbers: 5.4.1.1 (lysolecithin acylmutase)

The same reaction in each source database:
- Rhea 24356: a 1-acyl-sn-glycero-3-phosphocholine = a 2-acyl-sn-glycero-3-phosphocholine
